# GDP-6-deoxy-L-mannose
KEGG compound C05386
Also called: GDP-L-rhamnose

## Properties
Formula: C16H25N5O15P2
Exact mass: 589.0822
Mol weight: 589.3417

## Cross-references
PubChem: 7760
ChEBI: 27886
3DMET: B01852
